Gna11 (MGI:MGI:95766)
GO-CAM causal activity model. Organism: Mus musculus.

Annotated activities:
- Gna11 has GTPase activity [sequence alignment: PMID 2508088]
- Gna11 has alkylglycerophosphoethanolamine phosphodiesterase activity [sequence orthology: PMID 21812758]
- Gna11 acts causally upstream of or within cellular response to pH (occurs in islets of Langerhans) [mutant phenotype: PMID 22733973]
- Gna11 acts causally upstream of or within not glutamate receptor signaling pathway [mutant phenotype: PMID 11438569]
- Gna11 acts causally upstream of or within developmental pigmentation [mutant phenotype: PMID 15322542]
- Gna11 acts causally upstream of or within skeletal system development [mutant phenotype: PMID 9687499]
- Gna11 acts causally upstream of or within phospholipase C-activating dopamine receptor signaling pathway (occurs in corpus striatum) [genetic interaction: PMID 17194762]
- Gna11 acts causally upstream of or within G protein-coupled receptor signaling pathway [mutant phenotype: PMID 9687499]
- Gna11 acts causally upstream of or within regulation of melanocyte differentiation [mutant phenotype: PMID 15322542]
- Gna11 acts causally upstream of or within heart development [mutant phenotype: PMID 9687499]
- Gna11 acts causally upstream of or within action potential [direct assay: PMID 10818132]
Other statements:
- Gna11 (part of heterotrimeric G-protein complex) [sequence orthology: PMID 21812758]